(E)-Phenylacetaldoxime <=> (Z)-Phenylacetaldehyde oxime
KEGG reaction R10041

Equation
(E)-Phenylacetaldoxime <=> (Z)-Phenylacetaldehyde oxime

Compounds
* (Z)-Phenylacetaldehyde oxime (C16075, C8H9NO)
* (E)-Phenylacetaldoxime (C19714, C8H9NO)

Substrate-product pairs
* (Z)-Phenylacetaldehyde oxime / (E)-Phenylacetaldoxime (RC01159)

Pathways
* Cyanoamino acid metabolism (map00460)
* Metabolic pathways (map01100)
* Biosynthesis of secondary metabolites (map01110)

Enzymes
* phenylacetaldehyde oxime monooxygenase (EC 1.14.14.44)

Orthologs
* phenylacetaldehyde oxime monooxygenase (CYP71AN24, K00495)

Comment
* spontaneous
* the first step of three-step reaction (see R11732, R10041+R07638+R11733)

Cross-references
* RHEA: 52163
